Reaction: S-adenosyl 3-(methylsulfanyl)propylamine + CO2 = S-adenosyl-L-methionine + H(+)
Mass and charge balanced.
Compounds:
- S-adenosyl 3-(methylsulfanyl)propylamine (MNXM1103325; chebi:57443), C14H24N6O3S, charge 2, SMILES C[S+](CCC[NH3+])C[C@H]1O[C@@H](N2C=NC3=C(N)N=CN=C32)[C@H](O)[C@@H]1O
- CO2 (MNXM13; chebi:16526), CO2, charge 0, SMILES O=C=O
- S-adenosyl-L-methionine (MNXM1363767; chebi:59789), C15H23N6O5S, charge 1, SMILES C[S+](CC[C@H]([NH3+])C(=O)[O-])C[C@H]1O[C@@H](N2C=NC3=C2N=CN=C3N)[C@H](O)[C@@H]1O
- H(+) (MNXM1; mnx:PROTON), H, charge 1, SMILES [H+]

The same reaction in each source database:
- BiGG: S-Adenosylmethioninamine + CO2 CO2 = S-Adenosyl-L-methionine + H+
- KEGG: S-Adenosyl-L-methionine + H+ <=> S-Adenosylmethioninamine + CO2
- MetaCyc: S-adenosyl-L-methionine + H+ => S-adenosyl 3-(methylsulfanyl)propylamine + CO2
- Rhea: S-adenosyl-L-methionine + H(+) = S-adenosyl 3-(methylsulfanyl)propylamine + CO2
- ModelSEED: S-Adenosyl-L-methionine + H+ = CO2 + S-Adenosylmethioninamine
- VMH: h + S-Adenosyl-L-methionine => Carbon dioxide + S-Adenosylmethioninamine

Names: Adenosylmethionine decarboxylase; S-adenosyl-L-methionine carboxy-lyase [S-adenosyl 3-(methylsulfanyl)propylamine-forming]; S-adenosyl-L-methionine carboxy-lyase [(5-deoxy-5-adenosyl)(3-aminopropyl)methylsulfonium-forming]; Adenosylmethioninedecarboxylase; R00178; S-Adenosyl-L-methionine carboxy-lyase; S-adenosyl-L-methionine carboxy-lyase; S-adenosyl-L-methionine carboxy-lyase [(5-deoxy-5-adenosyl)(3-aminopropyl)methylsulfonium-salt-forming]; S-adenosyl-L-methionine decarboxylase; S-adenosylmethionine decarboxylase; adenosylmethionine decarboxylase; rxn1528_r
EC numbers: 4.1.1.50 (adenosylmethionine decarboxylase)
Source identifiers: BiGG ADMDC, KEGG R00178, MetaCyc SAMDECARB-RXN, Rhea 15981, ModelSEED rxn00127, ModelSEED rxn32132, VMH ADMDC, VMH ADMDCr
MetaNetX MNXR198598
